SHFL: pathway-derived functional interactions
Reactome functional interaction network. Organism: Homo sapiens.

SHFL is acted on by [expression control] STAT2.